MNXR140664: 2-epi-5-epi-valiolone:NAD+ 2,3-oxidoreductase

Reaction: NADH (MNXM10) + demethylgadusol (MNXM164730) + 2 H(+) (MNXM1) = NAD(+) (MNXM8) + 2-epi-5-epi-valiolone (MNXM9820)
Mass and charge balanced.
EC numbers: 1.1.1.M23; 1.3.1.126 (2-epi-5-epi-valiolone dehydrogenase); 1.3.1.au

The same reaction in each source database:
- KEGG R13233 (2-epi-5-epi-valiolone:NAD+ 2,3-oxidoreductase): 2-epi-5-epi-Valiolone + NAD+ <=> Demethylgadusol + NADH + H+
- MetaCyc RXN-17364: 2-epi-5-epi-valiolone + NAD+ => desmethyl gadusol + NADH + H+
- Rhea 78167: 2-epi-5-epi-valiolone + NAD(+) = demethylgadusol + NADH + 2 H(+)
- ModelSEED rxn41487: NAD + 2-epi-5-epi-valiolone = NADH + 2 H+ + 1,4,5-trihydroxy-5-hydroxymethyl-cyclohex-1-en-3-one
